# Fiacitabine (USAN/INN)
KEGG drug D04180

[Properties]
* Formula: C9H11FIN3O4
* Exact mass: 370.9778
* Mol weight: 371.10

[Efficacy]
* Antiviral, DNA polymerase inhibitor

[Targets]
* Herpesvirus DNA polymerase

[Pathways of the targets]
* Viral replication (ko03240)

[Class]
* Antiviral
* DG01440  Arabinofuranosyl type antiviral

[Classification]
* Drug groups > Antiviral > DG01440  Arabinofuranosyl type antiviral
* Antimicrobials > Antivirals > Genome replication inhibitor > Herpesvirus DNA polymerase inhibitor

[Cross-references]
* CAS: 69123-90-6
* PubChem: 47206126
* LigandBox: D04180
* NIKKAJI: J22.241K
